Curated chemical-gene interactions, Comparative Toxicogenomics Database
Organism: Cavia

Interactions in context:
- EDN1 results in increased secretion of the compound (PMID 7507780)
- EDN1 results in increased secretion of the compound metabolite (PMID 7507780)

Compound: Prostaglandin D2 (MeSH D015230)
